Known host targets of phleboviral NSs proteins in retinoic acid-inducible gene 1 (RIG-I) signaling and type I IFN induction
Phleboviruses and the Type I Interferon Response. Jennifer Deborah Wuerth, et al. Viruses. 2016 Jun;8(6):174. PMC4926194, F2

Known host targets of phleboviral NSs proteins in retinoic acid-inducible gene 1 (RIG-I) signaling and type I IFN induction. Incoming phleboviral RNPs are sensed by RIG-I, potentially leading to interferon induction via mitochondrial antiviral signaling (MAVS)-mediated activation of the transcription factors interferon regulatory factor 3 (IRF3) and nuclear factor kappa-light-chain-enhancer of activated B cells (NF-κB). NSs proteins, however, mediate the escape from the induction and the antiviral effects of the IFN system. Rift Valley fever virus (RVFV) NSs acts in the nucleus, where it blocks both the transcription and the export of host mRNAs. Toscana virus (TOSV) NSs localizes to the cytoplasm, where it interacts with and induces proteasomal degradation of RIG-I. Characteristic cytoplasmic structures are formed by severe fever with thrombocytopenia syndrome virus (SFTSV) NSs and serve as site of sequestration for several signaling factors of the RIG-I pathway. Punta Toro virus (PTV) NSs also inhibits host transcription.

Possible Homo sapiens genes, matched automatically to the figure's text: TRIM25, MAVS, TBK1, IRF3
